Caption: The formation of N-heterocyclic carbene (NHC) complexes by direct reaction of common nitrogen-containing heterocycles with transition metal reagents, first discovered by Taube and co-workers with ruthenium imidazole complexes, has become an important reaction in organometallic chemistry. This process is significant due to the ubiquity of NHCs as spectator ligands in homogeneous catalysis, the possible existence of NHC ligands in the chemistry of some metalloenzymes,, the ability to stabilize uncommon and otherwise unfavorable organic structures via transition metal coordination, and the promise of developing atom-economical catalytic reactions that take advantage of the modified reactivity of the heterocycle NHC tautomer., Accordingly, tautomerization reactions involving interconversion of NHC complexes with either N-coordinated or free heterocycles have received intense scrutiny in the last several years. Computational studies by Crabtree and Eisenstein have contributed substantially to elucidating the factors that control the thermodynamics of metal-induced imidazole tautomerization. In addition, more recent work by Ruiz and coworkers has shown that basic additives are capable of generating kinetically stable NHC complexes from N-bound imidazoles even when the characteristics of the metal fragment are predicted to favor N-coordination. Mechanistic work in our laboratories on the Rh(I)-induced tautomerization of N-bound complex 2 of N-methyl-3,4-dihydroquinazoline 1 to its corresponding C2-metallated carbene tautomer 3 () revealed a major NHC-forming pathway involving direct participation of only the N1 nitrogen atom, leading us to conjecture that unsaturated heterocycles containing only a single nitrogen atom might engage in similar reactivity.
Paper: Synthesis of a Benzodiazepine-derived Rhodium NHC Complex by C-H Bond Activation. Michael W. Gribble, et al. Organometallics. ;27(10):2152-2155. PMC3010370, SF1
Pathway figure: Synthesis of a Benzodiazepine-derived Rhodium NHC Complex by C-H Bond Activation
